SEL1L
Organism: Homo sapiens

Complexes listed under this subunit:
1. HT_SC_Cluster86: DELE1, PPA1, NET1, PPA2, ARHGEF3, SEL1L [Compleat]
2. HT_DM_Cluster55: FTH1, ANPEP, ENPEP, SEL1L2, ERLEC1, SEL1L, TRHDE [Compleat; PMID 22036573]
3. luminal surveillance complex: HSPA5, SEL1L2, SEL1L3, ERLEC1, SEL1L [Compleat; PMID 16873065]